Ortholog: V-type H+-transporting ATPase subunit H
KEGG ortholog K02144
Symbol: ATPeV1H

Pathways:
Oxidative phosphorylation (map00190)
Metabolic pathways (map01100)
Lysosome (map04142)
Phagosome (map04145)
mTOR signaling pathway (map04150)
Synaptic vesicle cycle (map04721)
Vibrio cholerae infection (map05110)
Epithelial cell signaling in Helicobacter pylori infection (map05120)
Tuberculosis (map05152)
Human papillomavirus infection (map05165)
Rheumatoid arthritis (map05323)

Modules:
V-type ATPase, eukaryotes (M00160)

Genes in model organisms:
Homo sapiens (human): ATP6V1H
Mus musculus (house mouse): Atp6v1h
Drosophila melanogaster (fruit fly): VhaSFD
Caenorhabditis elegans (nematode): vha-18, vha-15
Saccharomyces cerevisiae (budding yeast): VMA13
Arabidopsis thaliana (thale cress): AT3G42050
Rattus norvegicus (rat): Atp6v1h
Danio rerio (zebrafish): atp6v1h
Schizosaccharomyces pombe (fission yeast): vma13
Oryza sativa japonica (Japanese rice): 9272111

Cross-references:
TC: 3.A.2.2

References:
Lu X et al. Interactions between HIV1 Nef and vacuolar ATPase facilitate the internalization of CD4. Immunity 8:647-56 (1998) PMID:9620685
